Organism: Homo sapiens
Source: DisGeNet, disease

Members (10):
1. BCL2, BCL2L1, EDN1, EDNRA, GRIN3A, NOS3, PRL, SHBG, VEGFA, VIP

Category: Erectile dysfunction